Pathway: lipopolysaccharide biosynthesis
Organism: Stutzerimonas stutzeri (strain A1501) (Pseudomonas stutzeri)

Class: Bacterial outer membrane biogenesis

Member: 2-dehydro-3-deoxyphosphooctonate aldolase, gene kdsA (PST_1556), UniProt A4VJU0, EC 2.5.1.55
  D-arabinose 5-phosphate + phosphoenolpyruvate + H2O = 3-deoxy-alpha-D-manno-2-octulosonate-8-phosphate + phosphate [RHEA:14053]
  Location: Cytoplasm
  Evidence for the pathway: by sequence model
